Organisms with evidence: Saccharomyces cerevisiae, Glycine max, Chlamydomonas reinhardtii
Source: PlantCyc 17.0

Reactions in order:
1. (S)-(+)-allantoin + H2O => H+ + allantoate (EC 3.5.2.5)
   enzyme: allantoinase [Robinia pseudoacacia], encoded by RpALN. Note: A cDNA encoding the enzyme allantoinase (allantion amidohydrolase) was isolated screening a cDNA library of black locust (Robinia pseudacacia) seedlings. The function of the enzyme was confirmed via genetic complementation of a yeast mutant deficient in allantoin hydrolysis. The gene was highly expressed in the cambial region of the tree as well as in spring and fall, which has been discussed as indication for the involvement of this enzyme in nitrogen mobilization (Yang et al. 2004 - 14976234).
   enzyme: allantoinase [Glycine max], gene not recorded; located in endoplasmic reticulum; evidence: PMID 8290630. Note: This enzyme is heat stable.
   enzyme: allantoinase [Arabidopsis thaliana], encoded by AT4G04955
2. H2O + allantoate => (S)-ureidoglycolate + urea (EC 3.5.3.4)
   enzyme: allantoicase [Chlamydomonas reinhardtii], gene not recorded; evidence: PMID 10860551. Note: allantoicase from Chlamydomonas reinhardtii is the first such enzyme to be purified from a photosynthetic organism. The enzyme is a homohexamer, composed on three homodimers. It is able to accept both allantoate and S-(-)-ureidoglycolate as substrates, producing urea in both cases. Vmax with allantoate (225 U/mg) was nine times higher than with S-(-)-ureidoglycolate. In addition, allantoicase reaction with ureidoglycolate as substrate was competitively inhibited by allantoate (Ki 5 2 mM).

Genes (2): RpALN, AT4G04955

Pathway name: allantoin degradation to ureidoglycolate I (urea producing)

Identifier: PWY-5697
Pathway class: Allantoin Degradation
Part of: allantoin degradation to glyoxylate I
Expected taxonomic range: Eukaryota; Bacteria
References: PMID 10860551, 10944160, 385448

Summary:
Many organisms that degrade (S)-(+)-allantoin do so with the concomitant production of urea. There are two steps in which urea can form during allantoin degradation, and the first of them is the conversion of allantoate to (S)-ureidoglycolate (other organisms can perform this conversion with production of ammonia, see allantoin degradation to ureidoglycolate II (ammonia producing)). The enzyme responsible for this reaction is allantoicase, also known as allantoate amidinohydrolase. The urea that is formed is usually broken down to ammonia, either directly, by the enzyme urease, or in two steps, via the intermediate urea-1-carboxylate (see Urea Degradation).
